Organism: Homo sapiens
Assembly: Heterodimer

Components:
iron(2+) (CHEBI:29033), 1 copy
S-adenosyl-L-methionine zwitterion (CHEBI:59789), 1 copy
ALKBH8 (tRNA (carboxymethyluridine(34)-5-O)-methyltransferase ALKBH8, UniProt Q96BT7), 1 copy
TRMT112 (Multifunctional methyltransferase subunit TRM112-like protein, UniProt Q9UI30), 1 copy

EC: 2.1.1.229
Rhea reactions: RHEA:43208
Evidence: physical interaction evidence used in manual assertion (ECO:0000353); intact:EBI-30812739
References: PMID 20123966, PMID 20308323, PMID 34948388

Complex: ALKBH8-TRM112 methyltransferase complex
Complex Portal accession: CPX-2861

S-adenosylmethionine-dependent methyltransferase which catalyzes tRNA methylation to generate 5-methylcarboxymethyl uridine (mcm5U) at the wobble position of certain tRNAs, a critical anticodon loop modification linked to DNA damage survival.

Properties: TRMT112 binding stabilises its partner methyltransferase while also enhancing substrate binding.

Gene Ontology: tRNA (carboxymethyluridine(34)-5-O)-methyltransferase activity (GO:0106335); tRNA methyltransferase complex (GO:0043527); cytoplasm (GO:0005737); tRNA wobble uridine modification (GO:0002098); tRNA-uridine 2-sulfurtransferase activity (GO:0103016)